A lipid-related gene of Homo sapiens (LIPID MAPS Proteome Database).

EC Number: 2.3.1.-
Biophysicochemical Properties: Kinetic parameters: KM=39 uM for arachidonoyl-CoA (20:4) for LPIAT activity ; KM=289 uM for oleoyl-CoA (18:1) for LPIAT activity ; KM=134 uM for linoleoyl-CoA (18:2) for LPIAT activity ; KM=34 uM for stearoyl-CoA (18:0) for LPIAT activity ; KM=53 uM for palmitoyl-CoA (16:0) for LPIAT activity ; KM=54 uM for oleoyl-CoA (18:1) for LPGAT activity ; KM=36 uM for linoleoyl-CoA (18:2) for LPGAT activity ; KM=70 uM for stearoyl-CoA (18:0) for LPGAT activity ; KM=34 uM for palmitoyl-CoA (16:0) for LPGAT activity ; Vmax=3230 nmol/min/mg enzyme toward arachidonoyl-CoA (20:4) for LPIAT activity ; Vmax=7489 nmol/min/mg enzyme toward oleoyl-CoA (18:1) for LPIAT activity ; Vmax=4696 nmol/min/mg enzyme toward linoleoyl-CoA (18:2) for LPIAT activity ; Vmax=1078 nmol/min/mg enzyme toward stearoyl-CoA (18:0) for LPIAT activity ; Vmax=11203 nmol/min/mg enzyme toward palmitoyl-CoA (16:0) for LPIAT activity ; Vmax=5514 nmol/min/mg enzyme toward oleoyl-CoA (18:1) for LPGAT activity ; Vmax=1358 nmol/min/mg enzyme toward linoleoyl-CoA (18:2) for LPGAT activity ; Vmax=3530 nmol/min/mg enzyme toward stearoyl-CoA (18:0) for LPGAT activity ; Vmax=1673 nmol/min/mg enzyme toward palmitoyl-CoA (16:0) for LPGAT activity ;
Catalytic Activity: Acyl-CoA + 1-acyl-sn-glycerol 3-phosphate = CoA + 1,2-diacyl-sn-glycerol 3-phosphate.
Function: Acyl-CoA
Pathway: Phospholipid metabolism; CDP-diacylglycerol biosynthesis; CDP-diacylglycerol from sn-glycerol 3-phosphate: step 2/3.
Similarity: Belongs to the 1-acyl-sn-glycerol-3-phosphate acyltransferase family.
Subcellular Location: Endoplasmic reticulum membrane ; Multi-pass membrane protein .
Tissue Specificity: Expressed at higher level in heart, kidney and pancreas than in brain, spleen, liver, lung, small intestine and placenta. {ECO
KEGG pathways: Glycerophospholipid metabolism
Reactome pathways: Acyl chain remodeling of CL; Synthesis of PA
GO function: 1-acylglycerol-3-phosphate O-acyltransferase activity (IEA)
GO process: CDP-diacylglycerol biosynthetic process (IEA); cardiolipin acyl-chain remodeling (TAS); cellular lipid metabolic process (TAS); glycerophospholipid biosynthetic process (TAS); multicellular organismal development (IEA); phosphatidic acid biosynthetic process (TAS); phospholipid metabolic process (TAS); small molecule metabolic process (TAS); triglyceride biosynthetic process (TAS)
GO component: endoplasmic reticulum membrane (TAS); integral component of membrane (IEA); membrane (IDA)
Domains: Phospholipid/glycerol acyltransferase

This is LCLAT1, lysocardiolipin acyltransferase 1 (Homo sapiens).